MNXR190810: Cholestenol delta isomerase lumped reaction

Reaction: S-adenosyl-L-homocysteine + ergosta-5,7,22,24(28)-tetraen-3beta-ol + H(+) + 2 H2O = S-adenosyl-L-methionine + O2 + zymosterol
Mass and charge balanced.
Compounds:
- S-adenosyl-L-homocysteine (MNXM1102167; chebi:57856), C14H20N6O5S, charge 0, SMILES NC1=NC=NC2=C1N=CN2[C@@H]1O[C@H](CSCC[C@H]([NH3+])C(=O)[O-])[C@@H](O)[C@H]1O
- ergosta-5,7,22,24(28)-tetraen-3beta-ol (MNXM1109; chebi:18249), C28H42O, charge 0, SMILES C=C(/C=C/[C@@H](C)[C@H]1CC[C@H]2C3=CC=C4C[C@@H](O)CC[C@]4(C)[C@H]3CC[C@]12C)C(C)C
- H(+) (MNXM1; mnx:PROTON), H, charge 1, SMILES [H+]
- H2O (WATER; mnx:WATER), H2O, charge 0, SMILES [H]O[H]
- S-adenosyl-L-methionine (MNXM1363767; chebi:59789), C15H23N6O5S, charge 1, SMILES C[S+](CC[C@H]([NH3+])C(=O)[O-])C[C@H]1O[C@@H](N2C=NC3=C2N=CN=C3N)[C@H](O)[C@@H]1O
- O2 (MNXM735438; chebi:15379), O2, charge 0, SMILES O=O
- zymosterol (MNXM738369; chebi:18252), C27H44O, charge 0, SMILES CC(C)=CCC[C@@H](C)[C@H]1CC[C@H]2C3=C(CC[C@]12C)[C@@]1(C)CC[C@H](O)C[C@@H]1CC3
EC numbers: 5.3.3.5 (cholestenol Delta-isomerase)

The same reaction in each source database:
- BiGG CHLSTI (Cholestenol delta isomerase lumped reaction): S-Adenosyl-L-homocysteine + H+ + 2 H2O H2O + Ergosta 5 7 22 24  28  tetraen 3beta ol C28H42O = S-Adenosyl-L-methionine + O2 O2 + Zymosterol C27H44O
- ModelSEED rxn09619 (cholestenol delta-isomerase, lumped reaction; CHLSTI): O2 + S-Adenosyl-L-methionine + Zymosterol = 2 H2O + S-Adenosyl-homocysteine + H+ + 5,7,22,24(28)-Ergostatetraenol
